Organism: Roseiflexus sp. RS-1
Source: RegPrecise 3
Regulator type: RNA regulatory element
Size: 1 genes in 1 operons
Method: comparative genomics reconstruction; positions are relative to the first gene's start codon

Regulated operons:
- trpB. Element: GTTAACGACTGTGAA... at -394 (score 57.4). Genes: trpB (RoseRS_1459): Tryptophan synthase beta chain like (EC 4.2.1.20).

Regulon: T-box(Trp) regulon
Biological process: Amino acid metabolism
Effector: Trp-tRNA
Regulator family: RF00230
Regulog: T-box(Trp) - Chloroflexia
